Glycolysis in Nocardia farcinica (strain IFM 10152)

Class: Carbohydrate degradation

Sub-pathway: D-glyceraldehyde 3-phosphate and glycerone phosphate from D-glucose
Step 2 of 4: Glucose-6-phosphate isomerase, gene pgi (NFA_49980), UniProt Q5YPP1, EC 5.3.1.9
  alpha-D-glucose 6-phosphate = beta-D-fructose 6-phosphate [RHEA:11816]
  Location: Cytoplasm
  Function: Catalyzes the reversible isomerization of glucose-6-phosphate to fructose-6-phosphate.
  Evidence for the pathway: by sequence model

Sub-pathway: D-glyceraldehyde 3-phosphate from glycerone phosphate
Step 1 of 1: Triosephosphate isomerase, gene tpiA (NFA_35870), UniProt Q5YTQ6, EC 5.3.1.1
  D-glyceraldehyde 3-phosphate = dihydroxyacetone phosphate [RHEA:18585]
  Location: Cytoplasm
  Function: Involved in the gluconeogenesis. Catalyzes stereospecifically the conversion of dihydroxyacetone phosphate (DHAP) to D-glyceraldehyde-3-phosphate (G3P).
  Evidence for the pathway: by sequence model

Sub-pathway: pyruvate from D-glyceraldehyde 3-phosphate
Step 2 of 5: Phosphoglycerate kinase, gene pgk (NFA_35880), UniProt Q5YTQ5, EC 2.7.2.3
  (2R)-3-phosphoglycerate + ATP = (2R)-3-phospho-glyceroyl phosphate + ADP [RHEA:14801]
  Location: Cytoplasm
  Evidence for the pathway: by sequence model
Step 3 of 5: 2,3-bisphosphoglycerate-dependent phosphoglycerate mutase, gene gpmA (NFA_51890), UniProt Q5YP50, EC 5.4.2.11
  (2R)-2-phosphoglycerate = (2R)-3-phosphoglycerate [RHEA:15901]
  Evidence for the pathway: by sequence model
Step 4 of 5: Enolase, gene eno (NFA_48590), UniProt Q5YQ30, EC 4.2.1.11
  (2R)-2-phosphoglycerate = phosphoenolpyruvate + H2O [RHEA:10164]
  Cofactors: Mg(2+)
  Location: Cytoplasm. Secreted. Cell surface
  Evidence for the pathway: by sequence model
